The Gassericin (Gassericin) Family (TC 1.C.83)
==============================================

Transporter Classification Database family. Class 1: Channels/Pores; subclass 1.C: Pore-Forming Toxins (Proteins and Peptides). Superfamily: Circular Bacterial Bacteriocin (CBB) Superfamily.

Lactobacillus gasseri LA39 and L. reuteri LA6 isolated from feces of the same human infant were found to produce similar cyclic bacteriocins (named gassericin A and reutericin 6, respectively) that cannot be distinguished by molecular weights or primary amino acid sequences. However, reutericin 6 has a narrower killing spectrum than gassericin A. Gassericin A inhibits the growth of L. reuteri LA6, but reutericin 6 does not inhibit the growth of L. gasseri LA39. Both bacteriocins cause potassium ion efflux from indicator cells and liposomes, but the amounts of efflux and patterns of action are different. Although circular dichroism spectra of purified bacteriocins revealed that both antibacterial peptides are composed mainly of alpha-helices, the spectra of the bacteriocins differ. The results of D- and L-amino acid composition analysis showed that two residues and one residue of D-Ala were detected among 18 Ala residues of gassericin A and reutericin 6, respectively. The different D-alanine contents of the bacteriocins may cause the differences in modes of action, amounts of potassium ion efflux, and secondary structures (Kawai et al., 2004).

Homologous of Gassericin includes AcidocinB of Lactobacillus acidophilus (91aas; almost identical to gassericin) and Butyrivibiocin of Butyrivibrio fibrisolvens (80aas).

The generalized reaction catalyzed by gassericin is:

small molecules (in) small molecules (out)